A microbial biotransformation rule
Aerobic Likelihood: Neutral
EAWAG-BBD Reaction(s):
- 4,4'-Dihydroxy-alpha-methylstilbene (C\C(=C/c1ccc(O)cc1)c1ccc(O)cc1) + O2 => 4-Hydroxybenzaldehyde (Oc1ccc(C=O)cc1) + 4-Hydroxyacetophenone (CC(=O)c1ccc(O)cc1) + 2H+ + 2e-; catalysed by 4,4'-dihydroxy-alpha-methylstilbene dioxygenase (EC 1.3.-.-); reference: Spivack J, Leib TK, Lobos JH. J Biol Chem (1994) 269(10): 7323-9.
Enzymes whose known reactions match this rule in silico (enviLink):  (EC 1.3.-.-).

Rule bt0173: Stilbene derivative -> Aldo/Keto derivative + Aldo/Keto derivative.